Reaction: L-Tyrosine + O2 + Tetrahydrobiopterin <-> H2O + 6,7-Dihydrobiopterin + L-Dopa (SABIO-RK)
Pathways: Metabolic pathways; Tyrosine metabolism
KEGG Reaction: R01815
MetaNetX Reaction: MNXR141671

Rattus norvegicus: tyrosine 3-monooxygenase (EC 1.14.16.2).
  Tetrahydrobiopterin + L-Tyrosine + O2 => H2O + 6,7-Dihydrobiopterin + L-Dopa; rate law Michaelis-Menten; recombinant; pH 7, 30 °C; concentration(unknown compound) 1e-07 M, concentration(Tetrahydrobiopterin) 2e-06 to 6e-05 M, Km(L-Tyrosine) 9e-06 ± 2e-06 M, concentration(L-Tyrosine) 3e-05 M
Rattus norvegicus: tyrosine 3-monooxygenase (EC 1.14.16.2), Th (P04177). Source: Mutation of regulatory serines of rat tyrosine hydroxylase to glutamate: effects on enzyme stability and activity (PMID 15639226).
  L-Tyrosine + Tetrahydrobiopterin + O2 => H2O + 6,7-Dihydrobiopterin + L-Dopa; concentration(L-Tyrosine) 3e-05 M, concentration(Enzyme) 1e-07 M, Km(L-Tyrosine) 1.1e-05 ± 3e-06 M, concentration(Tetrahydrobiopterin) 2e-06 to 6e-05 M
  O2 + Tetrahydrobiopterin + L-Tyrosine => L-Dopa + H2O + 6,7-Dihydrobiopterin; concentration(Tetrahydrobiopterin) 2e-06 to 6e-05 M, Km(L-Tyrosine) 1.1e-05 ± 1e-06 M, concentration(L-Tyrosine) 3e-05 M, concentration(Enzyme) 1e-07 M
  O2 + L-Tyrosine + Tetrahydrobiopterin => L-Dopa + 6,7-Dihydrobiopterin + H2O; concentration(Enzyme) 1e-07 M, concentration(L-Tyrosine) 3e-05 M, concentration(Tetrahydrobiopterin) 2e-06 to 6e-05 M, Km(L-Tyrosine) 9e-06 ± 1e-06 M
  L-Tyrosine + O2 + Tetrahydrobiopterin => 6,7-Dihydrobiopterin + L-Dopa + H2O; concentration(Tetrahydrobiopterin) 2e-06 to 6e-05 M, concentration(L-Tyrosine) 3e-05 M, concentration(Enzyme) 1e-07 M, Km(L-Tyrosine) 9e-06 ± 1e-06 M
  Tetrahydrobiopterin + L-Tyrosine + O2 => 6,7-Dihydrobiopterin + H2O + L-Dopa; concentration(Enzyme) 1e-07 M, Km(L-Tyrosine) 5e-06 ± 1e-06 M, concentration(Tetrahydrobiopterin) 2e-06 to 6e-05 M, concentration(L-Tyrosine) 3e-05 M
  L-Tyrosine + Tetrahydrobiopterin + O2 => L-Dopa + 6,7-Dihydrobiopterin + H2O; concentration(L-Tyrosine) 3e-05 M, concentration(Tetrahydrobiopterin) 2e-06 to 6e-05 M, Km(L-Tyrosine) 8e-06 ± 2e-06 M, concentration(Enzyme) 1e-07 M
  Tetrahydrobiopterin + O2 + L-Tyrosine => H2O + 6,7-Dihydrobiopterin + L-Dopa; concentration(Enzyme) 1e-07 M, concentration(L-Tyrosine) 3e-05 M, Km(L-Tyrosine) 1e-05 ± 2e-06 M, concentration(Tetrahydrobiopterin) 2e-06 to 6e-05 M
  O2 + L-Tyrosine + Tetrahydrobiopterin => H2O + L-Dopa + 6,7-Dihydrobiopterin; concentration(Enzyme) 1e-07 M, concentration(Tetrahydrobiopterin) 2e-06 to 6e-05 M, Km(L-Tyrosine) 9e-06 ± 1e-06 M, concentration(L-Tyrosine) 3e-05 M
  O2 + L-Tyrosine + Tetrahydrobiopterin => 6,7-Dihydrobiopterin + H2O + L-Dopa; concentration(Tetrahydrobiopterin) 2e-06 to 6e-05 M, concentration(L-Tyrosine) 3e-05 M, concentration(Enzyme) 1e-07 M, Km(L-Tyrosine) 9e-06 ± 1e-06 M
  Tetrahydrobiopterin + L-Tyrosine + O2 => L-Dopa + H2O + 6,7-Dihydrobiopterin; concentration(L-Tyrosine) 3e-05 M, Km(L-Tyrosine) 1.6e-05 ± 1e-06 M, concentration(Tetrahydrobiopterin) 2e-06 to 6e-05 M, concentration(Enzyme) 1e-07 M
  L-Tyrosine + Tetrahydrobiopterin + O2 => L-Dopa + 6,7-Dihydrobiopterin + H2O; rate law Substrate inhibition; recombinant; pH 7, 30 °C; concentration(L-Tyrosine) 2e-06 to 5e-05 M, concentration(unknown compound) 1e-07 M, Km(L-Tyrosine) 3.4e-05 ± 4e-06 M, Ki(L-Tyrosine) 3.5e-05 ± 2e-06 M, concentration(Tetrahydrobiopterin) 0.0003 M
  Tetrahydrobiopterin + L-Tyrosine + O2 => L-Dopa + H2O + 6,7-Dihydrobiopterin; concentration(L-Tyrosine) 2e-06 to 5e-05 M, concentration(Tetrahydrobiopterin) 0.0003 M, concentration(Enzyme) 1e-07 M, Ki(L-Tyrosine) 3.2e-05 ± 2e-06 M, Km(L-Tyrosine) 3.6e-05 ± 5e-06 M
  O2 + Tetrahydrobiopterin + L-Tyrosine => H2O + L-Dopa + 6,7-Dihydrobiopterin; concentration(Tetrahydrobiopterin) 0.0003 M, concentration(Enzyme) 1e-07 M, concentration(L-Tyrosine) 2e-06 to 5e-05 M, Ki(L-Tyrosine) 2.5e-05 ± 2e-06 M, Km(L-Tyrosine) 2.8e-05 ± 4e-06 M
  O2 + L-Tyrosine + Tetrahydrobiopterin => H2O + 6,7-Dihydrobiopterin + L-Dopa; concentration(L-Tyrosine) 2e-06 to 5e-05 M, concentration(Enzyme) 1e-07 M, concentration(Tetrahydrobiopterin) 0.0003 M, Km(L-Tyrosine) 3.2e-05 ± 5e-06 M, Ki(L-Tyrosine) 2.7e-05 ± 3e-06 M
  Tetrahydrobiopterin + L-Tyrosine + O2 => 6,7-Dihydrobiopterin + L-Dopa + H2O; Km(L-Tyrosine) 3.3e-05 ± 4e-06 M, concentration(Tetrahydrobiopterin) 0.0003 M, Ki(L-Tyrosine) 3.3e-05 ± 2e-06 M, concentration(Enzyme) 1e-07 M, concentration(L-Tyrosine) 2e-06 to 5e-05 M
  Tetrahydrobiopterin + O2 + L-Tyrosine => H2O + 6,7-Dihydrobiopterin + L-Dopa; concentration(Tetrahydrobiopterin) 0.0003 M, concentration(L-Tyrosine) 2e-06 to 5e-05 M, Ki(L-Tyrosine) 4.1e-05 ± 3e-06 M, concentration(Enzyme) 1e-07 M, Km(L-Tyrosine) 4.8e-05 ± 7e-06 M
  O2 + L-Tyrosine + Tetrahydrobiopterin => L-Dopa + 6,7-Dihydrobiopterin + H2O; concentration(Enzyme) 1e-07 M, concentration(L-Tyrosine) 2e-06 to 5e-05 M, Km(L-Tyrosine) 5.1e-05 ± 1e-05 M, concentration(Tetrahydrobiopterin) 0.0003 M, Ki(L-Tyrosine) 4.4e-05 ± 4e-06 M
  L-Tyrosine + Tetrahydrobiopterin + O2 => 6,7-Dihydrobiopterin + H2O + L-Dopa; concentration(Enzyme) 1e-07 M, Ki(L-Tyrosine) 4.5e-05 ± 3e-06 M, Km(L-Tyrosine) 4.5e-05 ± 7e-06 M, concentration(L-Tyrosine) 2e-06 to 5e-05 M, concentration(Tetrahydrobiopterin) 0.0003 M
  O2 + L-Tyrosine + Tetrahydrobiopterin => L-Dopa + 6,7-Dihydrobiopterin + H2O; concentration(Enzyme) 1e-07 M, Km(L-Tyrosine) 3.7e-05 ± 5e-06 M, concentration(L-Tyrosine) 2e-06 to 5e-05 M, concentration(Tetrahydrobiopterin) 0.0003 M, Ki(L-Tyrosine) 2.2e-05 ± 2e-06 M
  L-Tyrosine + Tetrahydrobiopterin + O2 => 6,7-Dihydrobiopterin + H2O + L-Dopa; Ki(L-Tyrosine) 4.3e-05 ± 1e-05 M, concentration(Tetrahydrobiopterin) 0.0003 M, Km(L-Tyrosine) 8.7e-05 ± 1.4e-05 M, concentration(L-Tyrosine) 2e-06 to 5e-05 M, concentration(Enzyme) 1e-07 M